nicotinuric acid
Rattus norvegicus, Comparative Toxicogenomics Database, MeSH C002477

Effects on cell and tissue processes:
- [ershiwuwei shanhu affects pyridine metabolic process] which results in decreased abundance of nicotinuric acid, in Liver (PMID 34517062)
